# ATP:ceramide 1-phosphotransferase
KEGG reaction R01495

## Equation
ATP + N-Acylsphingosine <=> ADP + Ceramide 1-phosphate

## Compounds
ATP (C00002, C10H16N5O13P3)
ADP (C00008, C10H15N5O10P2)
N-Acylsphingosine (C00195, C19H36NO3R)
Ceramide 1-phosphate (C02960, C19H37NO6PR)

## Substrate-product pairs
ATP / ADP (RC00002)
N-Acylsphingosine / Ceramide 1-phosphate (RC00017)

## Pathways
Sphingolipid metabolism (map00600)
Metabolic pathways (map01100)

## Enzymes
ceramide kinase (EC 2.7.1.138)

## Orthologs
ceramide kinase (CERK, K04715): human CERK; Arabidopsis ACD5

## Cross-references
RHEA: 17932
